Methylglyoxal degradation in Synechococcus sp. (strain CC9311)

Class: Secondary metabolite metabolism

Sub-pathway: (R)-lactate from methylglyoxal
Step 2 of 2: Hydroxyacylglutathione hydrolase, gene gloB (sync_1941), UniProt Q0I8S8, EC 3.1.2.6
  an S-(2-hydroxyacyl)glutathione + H2O = a 2-hydroxy carboxylate + glutathione + H(+) [RHEA:21864]
  Cofactors: Zn(2+)
  Evidence for the pathway: by sequence model
